A KEGG reference pathway (all organisms)

## Orthologs on the map
  exodeoxyribonuclease III (xthA, xth, K01142) [EC 3.1.11.2]: E. coli xthA
  deoxyribonuclease IV (nfo, K01151) [EC 3.1.21.2]: E. coli nfo
  DNA-3-methyladenine glycosylase I (tag, K01246) [EC 3.2.2.20]: E. coli tag
  DNA-3-methyladenine glycosylase II (alkA, K01247) [EC 3.2.2.21]: budding yeast MAG1; E. coli alkA
  DNA ligase (NAD+) (ligA, ligB, K01972) [EC 6.5.1.2]: E. coli ligA, ligB
  DNA polymerase epsilon subunit 1 (POLE, K02324) [EC 2.7.7.7]: human POLE; budding yeast POL2
  DNA polymerase epsilon subunit 2 (POLE2, K02325) [EC 2.7.7.7]: human POLE2; budding yeast DPB2
  DNA polymerase epsilon subunit 3 (POLE3, K02326) [EC 2.7.7.7]: human POLE3; budding yeast DPB4
  DNA polymerase delta subunit 1 (POLD1, K02327) [EC 2.7.7.7]: human POLD1; budding yeast POL3
  DNA polymerase delta subunit 2 (POLD2, K02328): human POLD2; budding yeast POL31
  DNA polymerase beta (POLB, K02330) [EC 2.7.7.7, 4.2.99.-]: human POLB
  DNA polymerase gamma 1 (POLG, K02332) [EC 2.7.7.7]: human POLG; budding yeast MIP1
  DNA polymerase gamma 2 (POLG2, K02333): human POLG2
  DNA polymerase I (polA, K02335) [EC 2.7.7.7]: E. coli polA
  DNA polymerase delta subunit 3 (POLD3, K03504): human POLD3; budding yeast POL32
  DNA polymerase delta subunit 4 (POLD4, K03505): human POLD4
  DNA polymerase epsilon subunit 4 (POLE4, K03506) [EC 2.7.7.7]: human POLE4; budding yeast DPB3, DLS1
  DNA polymerase lambda (POLL, K03512) [EC 2.7.7.7, 4.2.99.-]: human POLL
  A/G-specific adenine glycosylase (mutY, K03575) [EC 3.2.2.31]: human MUTYH; E. coli mutY
  uracil-DNA glycosylase (UNG, UDG, K03648) [EC 3.2.2.27]: human UNG; budding yeast UNG1; E. coli ung
  double-stranded uracil-DNA glycosylase (mug, K03649) [EC 3.2.2.28]: human TDG; E. coli mug
  DNA-3-methyladenine glycosylase (MPG, K03652) [EC 3.2.2.21]: human MPG
  N-glycosylase/DNA lyase (OGG1, K03660) [EC 3.2.2.-, 4.2.99.18]: human OGG1; budding yeast OGG1
  flap endonuclease-1 (FEN1, RAD2, K04799) [EC 3.1.-.-]: human FEN1; budding yeast RAD27
  proliferating cell nuclear antigen (PCNA, K04802): human PCNA; budding yeast POL30
  endonuclease VIII (nei, K05522) [EC 3.2.2.-, 4.2.99.18]: E. coli nei
  single-stranded-DNA-specific exonuclease (recJ, K07462) [EC 3.1.-.-]: E. coli recJ
  poly(ADP-ribose) glycohydrolase (PARG, K07759) [EC 3.2.1.143]: human PARG
  bifunctional polynucleotide phosphatase/kinase (PNKP, K08073) [EC 3.1.3.32, 2.7.1.78]: human PNKP
  formamidopyrimidine-DNA glycosylase (mutM, fpg, K10563) [EC 3.2.2.23, 4.2.99.18]: E. coli mutM
  endonuclease VIII-like 1 (NEIL1, K10567) [EC 3.2.2.-, 4.2.99.18]: human NEIL1
  endonuclease VIII-like 2 (NEIL2, K10568) [EC 3.2.2.-, 4.2.99.18]: human NEIL2
  endonuclease VIII-like 3 (NEIL3, K10569) [EC 3.2.2.-, 4.2.99.18]: human NEIL3
  DNA ligase 1 (LIG1, K10747) [EC 6.5.1.1, 6.5.1.6, 6.5.1.7]: human LIG1; budding yeast CDC9
  replication factor C subunit 1 (RFC1, K10754): human RFC1; budding yeast RFC1
  replication factor C subunit 2/4 (RFC2_4, K10755): human RFC2, RFC4; budding yeast RFC2, RFC4
  replication factor C subunit 3/5 (RFC3_5, K10756): human RFC3, RFC5; budding yeast RFC5, RFC3
  AP endonuclease 1 (APEX1, K10771) [EC 3.1.11.2]: human APEX1; budding yeast APN1
  endonuclease III (NTHL1, nth, K10773) [EC 3.2.2.-, 4.2.99.18]: human NTHL1; budding yeast NTG1, NTG2; E. coli nth
  DNA ligase 3 (LIG3, K10776) [EC 6.5.1.1]: human LIG3
  protein mono-ADP-ribosyltransferase 3/4 (PARP3_4, K10798) [EC 2.4.2.-]: human PARP2, PARP3, PARP1, PARP4
  single-strand selective monofunctional uracil DNA glycosylase (SMUG1, K10800) [EC 3.2.2.-]: human SMUG1
  methyl-CpG-binding domain protein 4 (MBD4, K10801) [EC 3.2.2.-]: human MBD4
  high mobility group protein B1 (HMGB1, K10802): human HMGB1
  DNA-repair protein XRCC1 (XRCC1, K10803): human XRCC1
  tyrosyl-DNA phosphodiesterase 1 (TDP1, K10862) [EC 3.1.4.-]: human TDP1; budding yeast TDP1
  aprataxin (APTX, K10863) [EC 3.6.1.70, 3.6.1.71, 3.6.1.72]: human APTX; budding yeast HNT3
  poly(ADP-ribose) glycohydrolase ARH3 (ADPRHL2, K11687) [EC 3.2.1.143]: human ADPRS
  AraC family transcriptional regulator, regulatory protein of adaptative response / DNA-3-methyladenine glycosylase II (ada-alkA, K13529) [EC 3.2.2.21]
  thymine-DNA glycosylase (TDG, K20813) [EC 3.2.2.29]: human TDG
  uracil-DNA glycosylase (udg, K21929) [EC 3.2.2.27]
  poly [ADP-ribose] polymerase 1 (PARP1, K24070) [EC 2.4.2.30]: human PARP1
  poly [ADP-ribose] polymerase 2 (PARP2, K28005) [EC 2.4.2.30]: human PARP2

The pathway described above: Base excision repair
KEGG reference pathway map03410
Class: Genetic Information Processing > Replication and repair

Base excision repair (BER) is the predominant DNA damage repair pathway for the processing of small base lesions, derived from oxidation and alkylation damages. BER is normally defined as DNA repair initiated by lesion-specific DNA glycosylases and completed by either of the two sub-pathways: short-patch BER where only one nucleotide is replaced and long-patch BER where 2-13 nucleotides are replaced. Each sub-pathway of BER relies on the formation of protein complexes that assemble at the site of the DNA lesion and facilitate repair in a coordinated fashion. This process of complex formation appears to provide an increase in specificity and efficiency to the BER pathway, thereby facilitating the maintenance of genome integrity by preventing the accumulation of highly toxic repair intermediates.

## Network elements (human)
  Base excision and strand cleavage by monofunctional glycosylase (N01433)
  Base excision and strand cleavage by bifunctional glycosylase (N01434)
  Base excision and strand cleavage by NEIL glycosylase (N01435)
  Long patch BER (N01436)
  Short patch BER (N01437)
  Mitochondrial BER (N01438)

## Cross-references
  GO: 0006284 0006285 0006286 0006287 0006288

## References
  Krwawicz J et al. Bacterial DNA repair genes and their eukaryotic homologues: 1. Mutations in genes involved in base excision repair (BER) and DNA-end processors and their implication in mutagenesis and human disease. Acta Biochim Pol 54:413-34 (2007)
  Almeida KH and Sobol RW. A unified view of base excision repair: lesion-dependent protein complexes regulated by post-translational modification. DNA Repair (Amst) 6:695-711 (2007) doi:10.1016/j.dnarep.2007.01.009
  Moen MN et al. Uracil-DNA glycosylase of Thermoplasma acidophilum directs long-patch base excision repair, which is promoted by deoxynucleoside triphosphates and ATP/ADP, into short-patch repair. J Bacteriol 193:4495-508 (2011) doi:10.1128/JB.00233-11
  Ikeda S and Seki S. [Base excision repair: DNA glycosylase and AP endonuclease] Tanpakushitsu Kakusan Koso 46:916-23 (2001)
  PubMed ids linked to this entry: 11436317, 17337257, 17893748, 21665970
